PCDHB6 (Homo sapiens): relations recorded in Comparative Toxicogenomics Database
Gene-to-gene relations here were derived automatically, often by joining two papers through a shared chemical. They need not mean that one gene acts on the other.

PCDHB6 has its expression controlled by NOG [PMID 27188386].
PCDHB6 has its state changed by CXCL8 [PMID 25435355, 28238931]; HSPA1A [PMID 25435355, 31730894].
PCDHB6 is affected by 2-palmitoylglycerol [PMID 37199045]; CGP 52608 [PMID 28238834]; N(alpha)-methyl-L-tryptophan [PMID 31054353]; aflatoxin B1 [PMID 20106945]; arsenite(3-) [PMID 23974009]; benzo[a]pyrene [PMID 25435355, 27901495]; butanal [PMID 26079696]; cadmium dichloride [PMID 26472689]; cisplatin [PMID 27392435]; cyclosporin A [PMID 20106945]; dorsomorphin [PMID 27188386]; entinostat [PMID 26272509, 27188386]; genistein [PMID 20884965]; propanal [PMID 26079696]; silicon dioxide [PMID 25895662]; sunitinib [PMID 31533062]; trichostatin A [PMID 27188386]; valproic acid [PMID 24383497]; vorinostat [PMID 27188386].
PCDHB6 is in a complex with RORA.